Organism: Staphylococcus aureus (strain JH9)

Sub-pathway: glycine from L-serine
Step 1 of 1: Serine hydroxymethyltransferase, gene glyA (SaurJH9_2149), UniProt A5IUQ8, EC 2.1.2.1
  (6R)-5,10-methylene-5,6,7,8-tetrahydrofolate + glycine + H2O = (6S)-5,6,7,8-tetrahydrofolate + L-serine [RHEA:15481]
  Cofactors: pyridoxal 5'-phosphate
  Location: Cytoplasm
  Evidence for the pathway: by sequence model

Pathway: glycine biosynthesis (amino-acid biosynthesis) in Staphylococcus aureus (strain JH9).
